Reaction: 2 thiosulfate (MNXM1094289) + a quinone (MNXM2499) = tetrathionate (MNXM1781) + Reduced-Quinones (MNXM681097)
Mass and charge balanced.
Compounds:
- thiosulfate (MNXM1094289; chebi:33542), HO3S2, charge -1, SMILES [H]SS(=O)(=O)[O-]
- a quinone (MNXM2499; metacycM:Quinones), C6O2*4, charge 0, SMILES [*]C1=C([*])C(=O)C([*])=C([*])C1=O
- tetrathionate (MNXM1781; chebi:15226), O6S4, charge -2, SMILES O=S(=O)([O-])SSS(=O)(=O)[O-]
- Reduced-Quinones (MNXM681097; seedM:cpd28074), C6H2O2*4, charge 0, SMILES [*]C1=C([*])C(O)=C([*])C([*])=C1O

The same reaction in each source database:
- ModelSEED: 2 H2S2O3 + Quinones = Tetrathionate + Reduced-Quinones

Names: thiosulfate:quinone oxidoreductase; 1.8.5.2-RXN.c; TQO; thiosulfate dehydrogenase (quinone); thiosulfate oxidoreductase, tetrathionate-forming; thiosulfate:6-decylubiquinone oxidoreductase; thiosulphate:quinone oxidoreductase; 1.8.5.2-RXN.e
EC numbers: 1.8.5.2 (thiosulfate dehydrogenase (quinone))
Source identifiers: ModelSEED rxn17277, ModelSEED rxn17322
MetaNetX MNXR173986
